GDF8 role in trophoblast invasion (Human)
GO-CAM causal activity model. Organism: Homo sapiens.

Activities in causal order:
1. cytokine activity, enabled by MSTN [PMID 34432647]
   input: ACVR2B [GO_REF:0000024]
   occurs in: extracellular region [PMID 12595574]
   part of: trophoblast cell migration [PMID 34432647]
   directly positively regulates (+) step 2 (ACVR2B activin receptor activity, type II) [PMID 34432647]

2. activin receptor activity, type II, enabled by ACVR2B [PMID 8395525]
   occurs in: plasma membrane [GO_REF:0000033]
   part of: trophoblast cell migration [PMID 8622651]
   directly positively regulates (+) step 3 (TGFBR1 transforming growth factor beta receptor activity, type I) [PMID 8395525]

3. transforming growth factor beta receptor activity, type I, enabled by TGFBR1 [PMID 8752209]
   occurs in: plasma membrane [PMID 21791611]
   part of: trophoblast cell migration [PMID 34432647]
   directly positively regulates (+) step 5 (SMAD2 DNA-binding transcription activator activity, RNA polymerase II-specific) [PMID 8752209]; step 4 (SMAD3 DNA-binding transcription activator activity, RNA polymerase II-specific) [PMID 8752209]

4. DNA-binding transcription activator activity, RNA polymerase II-specific, enabled by SMAD3 [PMID 24378993]
   occurs in: nucleus (part of XAO:0006041) [PMID 21145499]
   part of: trophoblast cell migration [PMID 34432647]
   indirectly positively regulates (+) step 6 (MMP2 endopeptidase activity) [PMID 24378993]

5. DNA-binding transcription activator activity, RNA polymerase II-specific, enabled by SMAD2 [PMID 31582430]
   occurs in: nucleus (part of XAO:0006041) [PMID 16751101]
   part of: trophoblast cell migration [PMID 34432647]
   indirectly positively regulates (+) step 6 (MMP2 endopeptidase activity) [PMID 31582430]

6. endopeptidase activity, enabled by MMP2 [PMID 23845380]
   occurs in: extracellular region [PMID 24236012]
   part of: trophoblast cell migration [PMID 34432647]

Gene products: ACVR2B, MMP2, MSTN, SMAD2, SMAD3, TGFBR1